EC 3.1.1.72: acetylxylan esterase (BRENDA) (part 4 of 6)
Reaction: acetylxylan + 3 H2O = 3 acetic acid + xylan

Park, S.M. Acetyl xylan esterase of Aspergillus ficcum catalyzed the synthesis of peracetic acid from ethyl acetate and hydrogen peroxide (2011), J. Biosci. Bioeng., 112, 473-475.
Organisms: Aspergillus ficuum
Function: physiological function (acetyl xylan esterase is an enzyme that catalyzes the hydrolysis of acetyl side groups from glucuronoxylan, which is the main component of hardwood hemicelluloses)
pH optimum: 7 (assay at)
Temperature optimum: 37 °C (assay at)
Cloning: expression of N-terminally yeast alpha factor-tagged and C-terminally myc- and His6-tagged AXE in Pichia pastoris strain GS115
Purification: recombinant N-terminally yeast alpha factor-tagged and C-terminally myc- and His6-tagged AXE from Pichia pastoris strain GS115 by nickel affinity chromatography
Application: synthesis (synthesis of peracetic acid using recombinant acetylxylan esterase and subsequent use of peracetic acid for the pretreatment of lignocellulosic biomass in situ, overview)
Names used: acetyl xylan esterase; AXE; this enzyme belongs to a family of hydrolases that act on carboxylic ester bonds

Biely, P.; Mastihubova, M.; Tenkanen, M.; Eyzaguirre, J.; Li, X.L.; Vrsanska, M. Action of xylan deacetylating enzymes on monoacetyl derivatives of 4-nitrophenyl glycosides of beta-D-xylopyranose and alpha-L-arabinofuranose (2011), J. Biotechnol., 151, 137-142.
Organisms: Schizophyllum commune, Streptomyces lividans, Trichoderma reesei, Talaromyces purpureogenus
Protein: isozymes AcXEI-III [Talaromyces purpureogenus]
Substrates and products: 4-nitrophenyl 2-O-acetyl-alpha-L-arabinofuranoside + H2O -> 4-nitrophenyl alpha-L-arabinose + acetate [Talaromyces purpureogenus, Trichoderma reesei, Streptomyces lividans, Schizophyllum commune]; 4-nitrophenyl 2-O-acetyl-beta-D-xylopyranoside + H2O -> 4-nitrophenyl beta-D-xylose + acetate [Talaromyces purpureogenus, Trichoderma reesei, Streptomyces lividans, Schizophyllum commune]; 4-nitrophenyl 3-O-acetyl-alpha-L-arabinofuranoside + H2O -> 4-nitrophenyl alpha-L-arabinose + acetate [Talaromyces purpureogenus, Trichoderma reesei, Streptomyces lividans, Schizophyllum commune]; 4-nitrophenyl 3-O-acetyl-beta-D-xylopyranoside + H2O -> 4-nitrophenyl beta-D-xylose + acetate [Talaromyces purpureogenus, Trichoderma reesei, Streptomyces lividans, Schizophyllum commune]; 4-nitrophenyl 4-O-acetyl-beta-D-xylopyranoside + H2O -> 4-nitrophenyl beta-D-xylose + acetate [Talaromyces purpureogenus, Trichoderma reesei, Streptomyces lividans, Schizophyllum commune]; 4-nitrophenyl 5-O-acetyl-alpha-L-arabinofuranoside + H2O -> 4-nitrophenyl alpha-L-arabinose + acetate [Talaromyces purpureogenus, Trichoderma reesei, Streptomyces lividans, Schizophyllum commune]
Specific activity: 0.1 µmol/min/mg (below, with substrate 4-nitrophenyl 3-O-acetyl-alpha-L-arabinofuranoside, pH 5.5, 40°C) [Trichoderma reesei, Streptomyces lividans]; 0.1 µmol/min/mg (below, with substrate 4-nitrophenyl 4-O-acetyl-beta-D-xylopyranoside, pH 5.5, 40°C) [Trichoderma reesei, Streptomyces lividans]; 0.1 µmol/min/mg (below, with substrate 4-nitrophenyl 5-O-acetyl-alpha-L-arabinofuranoside, pH 5.5, 40°C) [Streptomyces lividans]; 0.3 µmol/min/mg (with substrate 4-nitrophenyl 3-O-acetyl-alpha-L-arabinofuranoside, pH 5.5, 40°C) [Talaromyces purpureogenus, Schizophyllum commune]; 0.3 µmol/min/mg (with substrate 4-nitrophenyl 3-O-acetyl-beta-D-xylopyranoside, pH 5.5, 40°C) [Trichoderma reesei]; 0.5 µmol/min/mg (with substrate 4-nitrophenyl 2-O-acetyl-alpha-L-arabinofuranoside, pH 5.5, 40°C) [Trichoderma reesei]; 0.5 µmol/min/mg (with substrate 4-nitrophenyl 3-O-acetyl-beta-D-xylopyranoside, pH 5.5, 40°C) [Streptomyces lividans]; 1.06 µmol/min/mg (with substrate 4-nitrophenyl 5-O-acetyl-alpha-L-arabinofuranoside, pH 5.5, 40°C) [Trichoderma reesei]; 1.7 µmol/min/mg (with substrate 4-nitrophenyl 4-O-acetyl-beta-D-xylopyranoside, pH 5.5, 40°C) [Talaromyces purpureogenus, Schizophyllum commune]; 2.4 µmol/min/mg (with substrate 4-nitrophenyl 2-O-acetyl-alpha-L-arabinofuranoside, pH 5.5, 40°C) [Streptomyces lividans]; 2.7 µmol/min/mg (with substrate 4-nitrophenyl 2-O-acetyl-alpha-L-arabinofuranoside, pH 5.5, 40°C) [Talaromyces purpureogenus, Schizophyllum commune]; 3.06 µmol/min/mg (with substrate 4-nitrophenyl 5-O-acetyl-alpha-L-arabinofuranoside, pH 5.5, 40°C) [Talaromyces purpureogenus, Schizophyllum commune]; 3.4 µmol/min/mg (with substrate 4-nitrophenyl 3-O-acetyl-beta-D-xylopyranoside, pH 5.5, 40°C) [Talaromyces purpureogenus, Schizophyllum commune]; 31.6 µmol/min/mg (with substrate 4-nitrophenyl 2-O-acetyl-beta-D-xylopyranoside, pH 5.5, 40°C) [Trichoderma reesei]; 36.2 µmol/min/mg (with substrate 4-nitrophenyl 2-O-acetyl-beta-D-xylopyranoside, pH 5.5, 40°C) [Talaromyces purpureogenus, Schizophyllum commune]; 55.3 µmol/min/mg (with substrate 4-nitrophenyl 2-O-acetyl-beta-D-xylopyranoside, pH 5.5, 40°C) [Streptomyces lividans]
Subunits: x * 31000 [Schizophyllum commune]
Molecular weight: 31000 Da (x * 31000) [Schizophyllum commune]
pH optimum: 5.5 (assay at) [Talaromyces purpureogenus, Trichoderma reesei, Streptomyces lividans]; 7.7 [Schizophyllum commune]
Temperature optimum: 40 °C (assay at) [Talaromyces purpureogenus, Trichoderma reesei, Streptomyces lividans]
pI: 3.4 [Schizophyllum commune]
Names used: AcXE [Talaromyces purpureogenus, Trichoderma reesei, Streptomyces lividans, Schizophyllum commune]

Tang, M.C.; Nisole, A.; Dupont, C.; Pelletier, J.N.; Waldron, K.C. Chemical profiling of the deacetylase activity of acetyl xylan esterase A (AxeA) variants on chitooligosaccharides using hydrophilic interaction chromatography-mass spectrometry (2011), J. Biotechnol., 155, 257-265.
Organisms: Streptomyces lividans
Protein: gene axeAtr encoding the catalytic subunit
Substrates and products: 4-nitrophenyl acetate + H2O -> 4-nitrophenol + acetate; beta-GlcNAc-(1->4)-beta-GlcNAc-(1->4)-beta-GlcNAc-(1->4)-beta-GlcNAc-(1->4)-beta-GlcNAc-(1->4)-beta-GlcNAc + H2O -> ? (native AxeA and two variants display about 50% deacetylation of the oligohexamer substrate after reaction at 50°C for 24 h in diluted culture supernatant. Characterization of the deacetylation products from reaction of wild-type and mutant AXEs, overview); the enzyme is able to deacetylate chitinous substrate
Metals and ions: Co2+ (activates)
Variants: A4D (random mutagenesis, altered mutant deacetylation activity on acetylated oligosaccharides compared to the wild-type enzyme); development method of random mutagenesis of the gene axeAtr encoding the catalytic subunit for directed evolution of Streptomyces lividans acetyl xylan esterase to obtain chitooligosaccharides with well-defined structural properties, overview. The long term goal of this multidisciplinary approach is to improve the activity of chitosan oligosaccharides to an industrially applicable level; Q30E (random mutagenesis, altered mutant deacetylation activity on acetylated oligosaccharides compared to the wild-type enzyme)
pH optimum: 6 (assay at)
Temperature optimum: 50 °C (assay at)
Cloning: gene axeAtr encoding the catalytic subunit, extracellular production of Streptomyces lividans AxeAtr mutants in Escherichia coli strain BL21
Names used: acetyl xylan esterase A; AxeA

Drzewiecki, K.; Angelov, A.; Ballschmiter, M.; Tiefenbach, K.J.; Sterner, R.; Liebl, W. Hyperthermostable acetyl xylan esterase (2010), Microb. Biotechnol., 3, 84-92.
Organisms: Thermotoga maritima
Protein: gene axeA
Substrates and products: 4-nitrophenyl acetate + H2O -> 4-nitrophenol + acetate; cephalosporin C + H2O -> deacetylcephalosporin C + acetate (deacetylation); D-glucose penta-acetate + H2O -> ? (deacetylation); xylan + H2O -> ? (deacetylation of acetylated oat spelt xylan and DMSO-extracted beechwood xylan)
Subunits: homohexamer (gel filtration and crystal structure, a dimeric form is also present)
pH optimum: 6.5
Temperature optimum: 90 °C
Thermal stability: AxeA shows multiphasic unfolding behaviour with two exothermic peaks at 100-104°C and 107.5°C; 90 °C (half-life is 67 h in absence of substrate); 98 °C (half-life is 13 h in absence of substrate)
Cloning: gene axeA, the acetylxylan esterase is encoded in a gene cluster for xylan degradation, sequence comparisons
Names used: acetyl xylan esterase; AxeA

Lansky, S.; Alalouf, O.; Solomon, V.; Alhassid, A.; Govada, L.; Chayen, N.E.; Chayan, N.E.; Belrhali, H.; Shoham, Y.; Shoham, G. Crystallization and preliminary crystallographic analysis of Axe2, an acetylxylan esterase from Geobacillus stearothermophilus (2013), Acta Crystallogr. Sect. F, 69, 430-434.
Organisms: Geobacillus stearothermophilus, Geobacillus stearothermophilus T-6
Protein: axe2 (Q09LX1) (gene axe2) [Geobacillus stearothermophilus, Geobacillus stearothermophilus T-6]
Function: physiological function (acetylxylan esterases hydrolyse the ester linkages of the xylan acetyl groups and thus improve the ability of main-chain hydrolysing enzymes to break down the sugar backbone units. As such, these enzymes play an important part in the hemi-cellulolytic utilization system of many microorganisms that use plant biomass for growth) [Geobacillus stearothermophilus]
Crystal structure: purified recombinant wild-type and selenomethionine-labeled enzyme, mixing of 0.0025 ml of 3-6 mg/ml protein solution with 0.0025 ml of reservoir solution, and equilibration against 1 ml of reservoir solution, 4 different conditions resulting in four different crystal forms, best conditions are obtained with 6 mg/ml protein and 1.2 M K tartrate, 0.3 M NaCl, 0.1 M imidazole buffer, pH 7.2, 1-3 days, X-ray diffraction structure determination and analysis at 1.70-1.85 A resolution, three-dimensional structure determination [Geobacillus stearothermophilus]
Cloning: gene axe2, expression in Escherichia coli strain B834(DE3) for synthesis of a selenomethionine-labeled enzyme, and in strain BL21(DE3) for synthesis of the wild-type enzyme [Geobacillus stearothermophilus]
Names used: Axe2 [Geobacillus stearothermophilus]

Lansky, S.; Alalouf, O.; Salama, R.; Dvir, H.; Shoham, Y.; Shoham, G. Preliminary crystallographic analysis of a double mutant of the acetyl xylo-oligosaccharide esterase Axe2 in its dimeric form (2014), Acta Crystallogr. Sect. F, 70, 476-481.
Organisms: Geobacillus stearothermophilus, Geobacillus stearothermophilus T-6
Protein: axe2 (Q09LX1) (gene axe2) [Geobacillus stearothermophilus, Geobacillus stearothermophilus T-6]
Variants: Y184F/W190P (site-directed mutagenesis, a dimeric enzyme mutant that shows a significant reduction in catalytic activity compared to the wild-type enzyme, structure comparison with the wild-type, overview) [Geobacillus stearothermophilus]
Subunits: octamer (the wild-type enzyme is present as a unique torus-shaped octamer in the crystal and in solution) [Geobacillus stearothermophilus]
Crystal structure: purified recombinant enzyme mutant Y184F/W190P, hanging drop vapour diffusion method, mixing of 0.0025 ml of 3 mg/ml protein in 50 mM TrisHCl pH 7.0, 100 mM NaCl, and 0.02% NaN3, with 0.0025 ml of reservoir solution containing 16-21% PEG 3000, 0.1 M Tris-HCl, pH 7.5, and 200 mM calcium acetate, and equilibration over 0.5-1.0 ml reservoir solution, method optimization, X-ray diffraction structure determination and analysis at 2.3 A resolution [Geobacillus stearothermophilus]
Cloning: gene axe2, overexpression of mutant Y184F/W190P in Escherichia coli strain BL21(DE3) [Geobacillus stearothermophilus]
Purification: recombinant mutant Y184F/W190P from Escherichia coli strain BL21(DE3) by protamine precipitation and gel filtration [Geobacillus stearothermophilus]
Names used: acetyl xylo-oligosaccharide esterase [Geobacillus stearothermophilus]; Axe2 [Geobacillus stearothermophilus]

Waters, D.M.; Murray, P.G.; Miki, Y.; Martinez, A.T.; Tuohy, M.G.; Faulds, C.B. Cloning, overexpression in Escherichia coli, and characterization of a thermostable fungal acetylxylan esterase from Talaromyces emersonii (2012), Appl. Environ. Microbiol., 78, 3759-3762.
Organisms: Rasamsonia emersonii, Rasamsonia emersonii IMI 392299
Protein: E9M3D1 (gene axe1) [Rasamsonia emersonii, Rasamsonia emersonii IMI 392299]
Substrates and products: 2-naphthyl acetate + H2O -> 2-naphthol + acetate [Rasamsonia emersonii, Rasamsonia emersonii IMI 392299]; 4-nitrophenyl acetate + H2O -> 4-nitrophenol + acetate [Rasamsonia emersonii, Rasamsonia emersonii IMI 392299]
Inhibitors (-): 4-nitrophenol [Rasamsonia emersonii]
KM: 7 mM for 2-naphthyl acetate (pH 5.0, 60°C, recombinant enzyme) [Rasamsonia emersonii]; 11 mM for 4-nitrophenyl acetate (pH 5.0, 60°C, recombinant enzyme) [Rasamsonia emersonii]
Subunits: x * 32000, recombinant His-tagged enzyme, SDS-PAGE [Rasamsonia emersonii]
Molecular weight: 32000 Da (x * 32000, recombinant His-tagged enzyme, SDS-PAGE) [Rasamsonia emersonii]
pI: 3.94 (isoelectric focusing) [Rasamsonia emersonii]
Thermal stability: 70 °C (purified recombinant enzyme, pH 5.0, half-life is 40.8 min in presence of 4-nitrophenyl acetate and 53.3 min in presence of 2-naphthyl acetate) [Rasamsonia emersonii]
Cloning: gene axe1, DNA and amino acid sequence determination and analysis, recombinant expression of His-tagged enzyme in Escherichia coli strain BL21-Star DE3 [Rasamsonia emersonii]
Purification: recombinant His-tagged enzyme from Escherichia coli strain BL21-Star DE3 cannot be purified by nickel affinity chromatography, ultrafiltration, hydrophobic interaction chromatography, and again ultrafiltration are used instead [Rasamsonia emersonii]
Names used: Axe1 [Rasamsonia emersonii]

Tian, Q.; Song, P.; Jiang, L.; Li, S.; Huang, H. A novel cephalosporin deacetylating acetyl xylan esterase from Bacillus subtilis with high activity toward cephalosporin C and 7-aminocephalosporanic acid (2014), Appl. Microbiol. Biotechnol., 98, 2081-2089.
Organisms: Bacillus subtilis, Bacillus subtilis CICC 20034
Protein: gene Cah [Bacillus subtilis, Bacillus subtilis CICC 20034]
Natural substrates and products: the enzyme has a double specificity on both the acetylated oligosaccharide and cephalosporin C and 7-aminocephalosporanic acid, cf. EC 3.1.1.41 [Bacillus subtilis, Bacillus subtilis CICC 20034]
Substrates and products: 2-naphthyl acetate + H2O -> 2-naphthol + acetate [Bacillus subtilis, Bacillus subtilis CICC 20034]; 3-naphthyl acetate + H2O -> 3-naphthol + acetate [Bacillus subtilis]; 4-methylumbelliferyl acetate + H2O -> 4-methylumbelliferol + acetate [Bacillus subtilis]; 4-nitrophenyl acetate + H2O -> 4-nitrophenol + acetate [Bacillus subtilis, Bacillus subtilis CICC 20034]; 4-nitrophenyl butyrate + H2O -> 4-nitrophenol + butyrate [Bacillus subtilis, Bacillus subtilis CICC 20034]; glucose pentacetate + H2O -> ? [Bacillus subtilis]; the enzyme hydrolyzes the ester linkages of the acetyl groups in both the xylose moieties of the acetylated xylan fragments [Bacillus subtilis, Bacillus subtilis CICC 20034]
Inhibitors (-): Ag+ [Bacillus subtilis]; Ba2+ (low inhibition at 1 mM) [Bacillus subtilis]; Ca2+ (low inhibition at 1 mM) [Bacillus subtilis]; Cd2+ (low inhibition at 1 mM) [Bacillus subtilis]; Co2+ (low inhibition at 1 mM) [Bacillus subtilis]; Cu2+ (strong inhibition at 1 mM) [Bacillus subtilis]; diethyldicarbonate [Bacillus subtilis]; Fe2+ (low inhibition at 1 mM) [Bacillus subtilis]; Fe3+ (strong inhibition at 1 mM) [Bacillus subtilis]; Mg2+ (low inhibition at 1 mM) [Bacillus subtilis]; Mn2+ (low inhibition at 1 mM) [Bacillus subtilis]; no inhibition by EDTA and K+ [Bacillus subtilis]; PMSF [Bacillus subtilis]; SDS (low inhibition at 1 mM) [Bacillus subtilis]; Zn2+ (strong inhibition at 1 mM) [Bacillus subtilis]
Specific activity: 2.72 µmol/min/mg (purified recombinant enzyme, pH 7.0, 40°C, substrate 4-nitrophenyl butyrate) [Bacillus subtilis]; 741 µmol/min/mg (purified recombinant enzyme, pH 7.0, 40°C, substrate alpha-naphthyl acetate) [Bacillus subtilis]; 962 µmol/min/mg (purified recombinant enzyme, pH 7.0, 40°C, substrate beta-naphthyl acetate) [Bacillus subtilis]; 1086 µmol/min/mg (purified recombinant enzyme, pH 7.0, 40°C, substrate 4-methylumbelliferyl acetate) [Bacillus subtilis]; 1245 µmol/min/mg (purified recombinant enzyme, pH 7.0, 40°C, substrate glucose pentacetate) [Bacillus subtilis]; 2949 µmol/min/mg (purified recombinant enzyme, pH 7.0, 40°C, substrate 4-nitrophenyl acetate) [Bacillus subtilis]
Function: evolution (the enzyme belongs to carbohydrate esterase family 7) [Bacillus subtilis]
Subunits: hexamer (6 * 36000, recombinant enzyme, SDS-PAGE) [Bacillus subtilis]
Molecular weight: 36000 Da (6 * 36000, recombinant enzyme, SDS-PAGE) [Bacillus subtilis]; 223000 Da (recombinant enzyme, gel filtration) [Bacillus subtilis]
pH optimum: 7 (assay at) [Bacillus subtilis]
pH range: 5-10 (activity range, profile overview) [Bacillus subtilis]
Temperature optimum: 40 °C (assay at) [Bacillus subtilis]
Temperature range: 30-75 °C (activity range, profile overview) [Bacillus subtilis]
pH stability: 4.5-12 (purified recombinant enzyme, over 80% of maximal activity within this range) [Bacillus subtilis]
Thermal stability: 40 °C (purified recombinant enzyme, pH 7.0, stable up to, loss of 10% activity after 120 h) [Bacillus subtilis]; 50 °C (purified recombinant enzyme, pH 7.0, loss of 20% activity after 120 h) [Bacillus subtilis]; 50 °C (purified recombinant enzyme, pH 7.0, loss of 60% activity after 120 h) [Bacillus subtilis]; 60 °C (purified recombinant enzyme, pH 7.0, inactivation within 10 h) [Bacillus subtilis]
Cloning: gene Cah, subcloning in Escherichia coli strain JM109, expression in Escherichia coli strain BL21(DE3), the enzyme is secreted [Bacillus subtilis]
Purification: recombinant enzyme 1.2fold from Escherichia coli strain BL21(DE3) by ammonium sulfate fractionation, gel filtration, dialysis, and ultrafiltration [Bacillus subtilis]
Names used: acetyl xylan esterase [Bacillus subtilis]; AXE [Bacillus subtilis]

Uhliarikova, I.; Vrsanska, M.; McCleary, B.V.; Biely, P. Positional specificity of acetylxylan esterases on natural polysaccharide: an NMR study (2013), Biochim. Biophys. Acta, 1830, 3365-3372.
Organisms: Orpinomyces sp., Streptomyces lividans
Substrates and products: beechwood acetyl glucuronoxylan + H2O -> ? [Streptomyces lividans, Orpinomyces sp.]; birchwood acetyl glucuronoxylan + H2O -> ? [Streptomyces lividans, Orpinomyces sp.]; hardwood acetyl glucuronoxylan -> ? (the target of the enzyme are 2- and 3-monoacetylated xylopyranosyl residues and also the 2,3-di-O-acetylated xylopyranosyl residues. The enzyme does not recognize as a substrate the 3-O-acetyl group on xylopyranosyl residues alpha-1,2-substituted with 4-O-methyl-D-glucuronic acid) [Orpinomyces sp.]; hardwood acetyl glucuronoxylan -> ? (the target of the enzyme are 2- and 3-monoacetylated xylopyranosyl residues. The enzyme does not recognize as a substrate the 3-O-acetyl group on xylopyranosyl residues alpha-1,2-substituted with 4-O-methyl-D-glucuronic acid) [Streptomyces lividans]; 1H-NMR spectroscopy analysis of positional and substrate specificity, positional specificity of the enzyme, overview [Streptomyces lividans, Orpinomyces sp.]
Function: evolution (the enzyme belongs to aspartate-metalloesterase carbohydrate esterase family 4, CE4) [Streptomyces lividans]; evolution (the enzyme belongs to serine-type esterase carbohydrate esterase family 6, CE6) [Orpinomyces sp.]
pH optimum: 6 (assay at) [Streptomyces lividans, Orpinomyces sp.]
Temperature optimum: 25 °C (assay at) [Streptomyces lividans, Orpinomyces sp.]
Names used: AcXE [Streptomyces lividans, Orpinomyces sp.]; CE4 AcXE [Streptomyces lividans]; CE6 AcXE [Orpinomyces sp.]

Biely, P.; Cziszarova, M.; Uhliarikova, I.; Agger, J.W.; Li, X.L.; Eijsink, V.G.; Westereng, B. Mode of action of acetylxylan esterases on acetyl glucuronoxylan and acetylated oligosaccharides generated by a GH10 endoxylanase (2013), Biochim. Biophys. Acta, 1830, 5075-5086.
Organisms: Acetivibrio thermocellus, Orpinomyces sp., Schizophyllum commune, Streptomyces lividans, Trichoderma reesei
Substrates and products: 4-O-methyl-D-glucuronosyl-alpha-1,2-D-xylopyranosyl-beta-1,4-xylopyranosyl-beta-1,4-xylopyranosyl-beta-1,4-xylopyranosyl-beta-1,4-xylopyranose + H2O -> 4-O-methyl-D-glucuronosyl-alpha-1,2-D-xylopyranosyl-beta-1,4-xylopyranosyl-beta-1,4-xylopyranose + beta-1,4-xylopyranosyl-beta-1,4-xylopyranose [Schizophyllum commune]; aspen acetyl glucuronoxylan + H2O -> ? [Trichoderma reesei, Streptomyces lividans, Schizophyllum commune, Orpinomyces sp., Acetivibrio thermocellus]; birch acetyl glucuronoxylan + H2O -> ? (positional specificity of the enzyme) [Schizophyllum commune]; hardwood acetyl glucuronoxylan -> ? (no complete deacetylation, complete deacetylation of a hardwood acetyl glucuronoxylan requires additional deacetylating enzyme(s)) [Trichoderma reesei, Streptomyces lividans, Schizophyllum commune, Orpinomyces sp., Acetivibrio thermocellus]; inability of CE4 AcXEs to catalyze deacetylation of 2,3-di-O-acetylated xylopyranosyl residues. Substrate specificity together with endo-beta-1,4-xylanase of GH10 family from Clostridium thermocellum, mode of action of the CE4 family enzyme, overview. Regardless of the polymerization degree, each neutral oligosaccharide is converted into three forms: completely deacetylated and mono- and di-O-acetylated [Streptomyces lividans, Acetivibrio thermocellus]; substrate specificity together with endo-beta-1,4-xylanase of GH10 family from Clostridium thermocellum, mode of action of the CE5 family enzyme, overview. After incubation with the esterase, free and monoacetylated Xyl2, Xyl3, and Xyl4 are detected, with the free oligosaccharides predominating. The complex mixture of acetylated aldouronic acids is converted to a mixture of short free and monoacetylated MeGlcAXylx species (x = 26). The mono-acetylated species are clearly more abundant than the corresponding non-acetylated species [Trichoderma reesei]; substrate specificity together with endo-beta-1,4-xylanase of GH10 family from Clostridium thermocellum, mode of action of the CE6 family enzyme, overview. On aspen glucuronoxylan hydrolysate, all neutral and acidic xylooligosaccharides present in the starting mixture are only partially deacetylated and persist in the reactionmixture mainly as mono- and di-O-acetates. The degree of acetylation is higher with shorter than longer oligosaccharides [Orpinomyces sp.]; substrate specificity together with endo-beta-1,4-xylanase of GH10 family from Clostridium thermocellum, overview. The enzyme converts acidic oligosaccharides mainly to mono- and di-O-acetyl derivatives, largest amount detected is mono-O-acetate is GlcAXyl8Ac, completely deacetylated MeGlcAXyl3, MeGlcAXyl4 and MeGlcAXyl5 are also observed, mode of action of the CE1 family enzyme, overview [Schizophyllum commune]
Function: evolution (the enzyme belongs to aspartate-metalloesterase carbohydrate esterase family 4, CE4) [Streptomyces lividans, Acetivibrio thermocellus]; evolution (the enzyme belongs to serine-type esterase carbohydrate esterase family 1, CE1) [Schizophyllum commune]; evolution (the enzyme belongs to serine-type esterase carbohydrate esterase family 5, CE5) [Trichoderma reesei]; evolution (the enzyme belongs to serine-type esterase carbohydrate esterase family 6, CE6) [Orpinomyces sp.]
Source tissue: commercial preparation (recombinant enzyme) [Orpinomyces sp.]
pH optimum: 6-6.5 (assay at) [Trichoderma reesei, Streptomyces lividans, Schizophyllum commune, Orpinomyces sp., Acetivibrio thermocellus]
Temperature optimum: 25-40 °C (assay at) [Trichoderma reesei, Streptomyces lividans, Schizophyllum commune, Orpinomyces sp., Acetivibrio thermocellus]
Purification: native enzyme [Schizophyllum commune]
Names used: AcXE [Trichoderma reesei, Streptomyces lividans, Schizophyllum commune, Orpinomyces sp., Acetivibrio thermocellus]; CE1 AcXE [Schizophyllum commune]; CE4 AcXE [Streptomyces lividans, Acetivibrio thermocellus]; CE5 AcXE [Trichoderma reesei]; CE6 AcXE [Orpinomyces sp.]

Neumueller, K.G.; Streekstra, H.; Gruppen, H.; Schols, H.A. Trichoderma longibrachiatum acetyl xylan esterase 1 enhances hemicellulolytic preparations to degrade corn silage polysaccharides (2014), Biores. Technol., 163, 64-73.
Organisms: Aspergillus niger, Trichoderma longibrachiatum
Substrates and products: 4-nitrophenyl acetate + H2O -> 4-nitrophenol + acetate [Aspergillus niger, Trichoderma longibrachiatum]; 4-nitrophenyl beta-D-glucopyranoside + H2O -> 4-nitrophenol + D-glucose [Aspergillus niger]; 4-nitrophenyl beta-D-xylopyranoside + H2O -> 4-nitrophenol + D-xylose [Aspergillus niger]; 4-nitrophenyl glucopyranoside + H2O -> 4-nitrophenol + glucose [Trichoderma longibrachiatum]; 4-nitrophenyl xylopyranoside + H2O -> 4-nitrophenol + xylose [Trichoderma longibrachiatum]; the enzyme shows activity with acetylated polysaccharides and neutral and acidic xylooligosaccharides and broad specificity. Substrates are from Eucalyptus globulus xylan hydrolysate, and soluble extract of corn silage [Trichoderma longibrachiatum]; the enzyme shows partial activity with acetylated polysaccharides and neutral and acidic xylooligosaccharides, substrates are from Eucalyptus globulus xylan hydrolysate, and soluble extract of corn silage [Aspergillus niger]
Function: evolution (the enzyme belongs to the carbohydrate esterase family 1, CE1) [Aspergillus niger]; evolution (the enzyme belongs to the carbohydrate esterase family 5, CE5) [Trichoderma longibrachiatum]
Source tissue: commercial preparation (industrial strain, Aspergillus niger/Talaromyces emersonii enzyme mixture containing Aspergillus niger acetylxylan esterase and Tlaromyces emersonii acetyl esterase) [Aspergillus niger]; commercial preparation (purified native enzyme) [Trichoderma longibrachiatum]
pH optimum: 5.5 (assay at) [Aspergillus niger, Trichoderma longibrachiatum]
Temperature optimum: 40-50 °C (assay at) [Aspergillus niger, Trichoderma longibrachiatum]
Purification: native enzyme from Aspergillus niger/Talaromyces emersonii enzyme mixture containing Aspergillus niger acetylxylan esterase and Talaromyces emersonii acetyl esterase by anion exchange chromatography, ultrafiltration, and gel filtration [Aspergillus niger]
Names used: acetyl xylan esterase 1 [Aspergillus niger, Trichoderma longibrachiatum]; Axe1 [Aspergillus niger, Trichoderma longibrachiatum]

Moriyoshi, K.; Koma, D.; Yamanaka, H.; Sakai, K.; Ohmoto, T. Expression and characterization of a thermostable acetylxylan esterase from Caldanaerobacter subterraneus subsp. tengcongensis involved in the degradation of insoluble cellulose acetate (2013), Biosci. Biotechnol. Biochem., 77, 2495-2498.
Organisms: Caldanaerobacter subterraneus, Caldanaerobacter subterraneus DSM 15242
Protein: Cda1 (Q8RBF4) (subsp. tengcongensis, gene TTE0866) [Caldanaerobacter subterraneus, Caldanaerobacter subterraneus DSM 15242]
Substrates and products: 1-naphthyl acetate + H2O -> 1-naphthol + acetate [Caldanaerobacter subterraneus, Caldanaerobacter subterraneus DSM 15242]; 2-naphthyl acetate + H2O -> 2-naphthol + acetate [Caldanaerobacter subterraneus, Caldanaerobacter subterraneus DSM 15242]; 4-nitrophenyl acetate + H2O -> 4-nitrophenol + acetate [Caldanaerobacter subterraneus, Caldanaerobacter subterraneus DSM 15242]; 4-nitrophenyl propionate + H2O -> 4-nitrophenol + propionate [Caldanaerobacter subterraneus]; cellobiose octaacetate + H2O -> ? [Caldanaerobacter subterraneus]; cellulose acetate + H2O -> ? (different samples, CA0.88 is the best substrate, efficient complete degradation when the enzyme is mixed with a cellulolytic endo-1,4-beta-glucanase, EC 3.2.1.4) [Caldanaerobacter subterraneus]; glucose pentaacetate + H2O -> ? [Caldanaerobacter subterraneus]; the enzyme shows regioselective specific activity with acetylated saccharides [Caldanaerobacter subterraneus, Caldanaerobacter subterraneus DSM 15242]; sucrose octaacetate + H2O -> ? [Caldanaerobacter subterraneus]; xylose tetraacetate + H2O -> ? [Caldanaerobacter subterraneus, Caldanaerobacter subterraneus DSM 15242]
Metals and ions: the enzyme activity is not affected by presence of Mg2+, Ca2+, Mn2+, Fe2+, Fe3+, Co2+, Cu2+, and Zn2+ [Caldanaerobacter subterraneus]
Inhibitors (-): PMSF (complete inhibition) [Caldanaerobacter subterraneus]
Specific activity: 104 µmol/min/mg (pH 8.0, 60°C) [Caldanaerobacter subterraneus]
Subunits: x * 34000, SDS-PAGE [Caldanaerobacter subterraneus]
Molecular weight: 34000 Da (x * 34000, SDS-PAGE) [Caldanaerobacter subterraneus]
pH optimum: 8 [Caldanaerobacter subterraneus]
Temperature optimum: 60 °C [Caldanaerobacter subterraneus]
pH stability: 6-10 (purified recombinant enzyme, 4°C, 24 h, 80% of maximal activity within this range) [Caldanaerobacter subterraneus]
Thermal stability: 60 °C (purified recombinant enzyme, stable up to) [Caldanaerobacter subterraneus]; 70 °C (purified recombinant enzyme, half-life is 40 min, unstable above) [Caldanaerobacter subterraneus]; 75 °C (purified recombinant enzyme, half-life is 30 min) [Caldanaerobacter subterraneus]
Cloning: gene TTE0866, DNA and amino acid seuence determination and analysis, recombinant expression of His-tagged enzyme [Caldanaerobacter subterraneus]
Purification: recombinant His-tagged enzyme by nickel affinity chromatography [Caldanaerobacter subterraneus]
Names used: CA esterase [Caldanaerobacter subterraneus]

Kool, M.M.; Schols, H.A.; Wagenknecht, M.; Hinz, S.W.; Moerschbacher, B.M.; Gruppen, H. Characterization of an acetyl esterase from Myceliophthora thermophila C1 able to deacetylate xanthan (2014), Carbohydr. Polym., 111, 222-229.
Organisms: Thermothelomyces thermophilus, Thermothelomyces thermophilus C1
Substrates and products: acetylated xylooligosaccharides + H2O -> ? [Thermothelomyces thermophilus, Thermothelomyces thermophilus C1]; xanthan + H2O -> ? (bacterial polysaccharide xanthan is a polymer having a (1->4)-linked beta-D-glucopyranosyl backbone, with a beta-D-mannopyranosyl-(1->4)-beta-D-glucopyranosyluronic acid-(1->2)-alpha-D-mannopyranosyl side chain substituted to every other glucopyranosyl residue at the O-3 position. Enzyme activity towards xanthan is only observed when xanthan molecules are in the disordered conformation in complete absence of salt. The enzyme specifically removes the acetyl groups positioned on the inner mannose, acetyl groups positioned on the outer mannose are not removed at all. After a prolonged incubation at optimal conditions, 57% of all acetyl groups, representing 70% of all acetyl groups on the inner mannose units, are hydrolyzed) [Thermothelomyces thermophilus, Thermothelomyces thermophilus C1]
Specific activity: 0.0013 µmol/min/mg (substrate xanthan, pH 5.6, 40°C) [Thermothelomyces thermophilus]; 8.3 µmol/min/mg (substrate acetylated xylooligosaccharides, pH 5.6, 40°C) [Thermothelomyces thermophilus]
Function: evolution (the enzyme belongs to the carbohydrate esterase family 1, CE1) [Thermothelomyces thermophilus]
Temperature optimum: 53 °C (with xanthan) [Thermothelomyces thermophilus]
Names used: acetyl xylan esterase [Thermothelomyces thermophilus]; Axe3 [Thermothelomyces thermophilus]

Huy, N.D.; Thiyagarajan, S.; Kim, D.H.; Park, S.M. Cloning and characterization of a novel bifunctional acetyl xylan esterase with carbohydrate binding module from Phanerochaete chrysosporium (2013), J. Biosci. Bioeng., 115, 507-513.
Organisms: Phanerodontia chrysosporium, Phanerodontia chrysosporium BKM-F-1767
Protein: H2ESB9 (gene axe2) [Phanerodontia chrysosporium, Phanerodontia chrysosporium BKM-F-1767]
Substrates and products: 4-nitrophenyl acetate + H2O -> 4-nitrophenol + acetate [Phanerodontia chrysosporium, Phanerodontia chrysosporium BKM-F-1767]; hardwood acetyl glucuronoxylan -> ? (xylan is composed of a beta-1,4-xylosyl backbone with arabinofuranose, glucuronic acid, methylglucuronic acid and acetyl side groups. Approximately 60-70% of xylose residues in hardwood xylan are substituted with acetyl groups in the O-2 or O-3 position) [Phanerodontia chrysosporium, Phanerodontia chrysosporium BKM-F-1767]; the enzyme Axe2 also exhibits a xylanase activity, EC 3.2.1.8. Synergistic action of the enzyme with rPcXynC on birchwood xylan, beechwood xylan and wheat arabinoxylan [Phanerodontia chrysosporium, Phanerodontia chrysosporium BKM-F-1767]
Metals and ions: Ca2+ (9.6% activation at 1 mM) [Phanerodontia chrysosporium]; Mg2+ (11.9% activation at 1 mM) [Phanerodontia chrysosporium]; no or poor effects by Fe3+, K+, and Zn2+ [Phanerodontia chrysosporium]
Inhibitors (-): CO2 (50% inhibition at 1 mM) [Phanerodontia chrysosporium]; Cu2+ (50% inhibition at 1 mM) [Phanerodontia chrysosporium]; Fe2+ (strong, over 98% inhibition at 1 mM) [Phanerodontia chrysosporium]; Mn2+ (50% inhibition at 1 mM) [Phanerodontia chrysosporium]; weak inhibition by PMSF, Tween20 and Tween80 [Phanerodontia chrysosporium]; Ni2+ (50% inhibition at 1 mM) [Phanerodontia chrysosporium]; SDS (78.11% inhibition) [Phanerodontia chrysosporium]; Triton X-100 (61.42% inhibition) [Phanerodontia chrysosporium]
Specific activity: 39.86 µmol/min/mg (purified recombinant enzyme, pH 7.0, 30°C) [Phanerodontia chrysosporium]
Function: metabolism (white rot fungus Phanerochaete chrysosporium is capable of degrading woody biomass by enzymatic processes. Biomass degradation by this fungus is accomplished through a complex mixture of cellulases, hemicellulases and ligninases. Its putative xylan-degrading system involves xylanases, acetyl xylan esterases, alpha-L-arabinofuranosidases, and glucuronyl esterases (alpha-D-glucuronidase)) [Phanerodontia chrysosporium]
Post-translational modification: glycoprotein (the recombinant His-tagged enzyme is hyperglycosylated and contains two potential N-glycosylation sites and several O-glycosylation sites) [Phanerodontia chrysosporium]
Subunits: x * 63000, recombinant His-tagged enzyme, SDS-PAGE, x * 55000, partially deglycosylated His-tagged enzyme, SDS-PAGE, x * 37000, about, sequence calculation [Phanerodontia chrysosporium]
Molecular weight: 37000 Da (x * 63000, recombinant His-tagged enzyme, SDS-PAGE, x * 55000, partially deglycosylated His-tagged enzyme, SDS-PAGE, x * 37000, about, sequence calculation) [Phanerodontia chrysosporium]; 55000 Da (x * 63000, recombinant His-tagged enzyme, SDS-PAGE, x * 55000, partially deglycosylated His-tagged enzyme, SDS-PAGE, x * 37000, about, sequence calculation) [Phanerodontia chrysosporium]; 63000 Da (x * 63000, recombinant His-tagged enzyme, SDS-PAGE, x * 55000, partially deglycosylated His-tagged enzyme, SDS-PAGE, x * 37000, about, sequence calculation) [Phanerodontia chrysosporium]
pH optimum: 7 [Phanerodontia chrysosporium]
pH range: 6-8.5 (activity range, overview) [Phanerodontia chrysosporium]
Temperature optimum: 30-35 °C [Phanerodontia chrysosporium]
Temperature range: 10-45 °C (activity range, overview) [Phanerodontia chrysosporium]
Thermal stability: 30 °C (purified recombinant enzyme, pH 7.0, stable up to) [Phanerodontia chrysosporium]; 38 °C (about, purified recombinant enzyme, pH 7.0, 50% reduced activity) [Phanerodontia chrysosporium]; 50 °C (purified recombinant enzyme, pH 7.0, 20% activity remaining) [Phanerodontia chrysosporium]
Cloning: gene axe2, DNA and amino acid sequence determination and analysis, expression of His-tagged enzyme in Pichia pastoris [Phanerodontia chrysosporium]
Purification: recombinant His-tagged enzyme from Pichia pastoris by nickel affinity chromatography and dialysis [Phanerodontia chrysosporium]
Names used: acetyl xylan esterase [Phanerodontia chrysosporium]; acetyl xylan esterase 2 [Phanerodontia chrysosporium]; PcAxe2 [Phanerodontia chrysosporium]